# Pralidoxime
KEGG drug group DG01153

Members
- C07400  Pralidoxime
- D00469  Pralidoxime chloride (USP); Pralidoxime (INN)  <US>
- D01572  Pralidoxime iodide (JAN/USAN)  <JP>
- D05590  Pralidoxime mesylate (USAN)

Comment
- ATC code: V03AB04
